4,4'-(1,2-dimethyl-1,2-ethanediyl)bis-2,6-piperazinedione
Rattus norvegicus, Comparative Toxicogenomics Database, MeSH C070899

Interactions in context:
- 4,4'-(1,2-dimethyl-1,2-ethanediyl)bis-2,6-piperazinedione inhibits the reaction [Doxorubicin results in increased expression of H2AX protein] (PMID 17875725)
- 4,4'-(1,2-dimethyl-1,2-ethanediyl)bis-2,6-piperazinedione inhibits the reaction [Etoposide results in increased expression of H2AX protein] (PMID 17875725)
- 4,4'-(1,2-dimethyl-1,2-ethanediyl)bis-2,6-piperazinedione results in increased degradation of and results in decreased expression of TOP2B protein (PMID 17875725)
- Bortezomib inhibits the reaction [4,4'-(1,2-dimethyl-1,2-ethanediyl)bis-2,6-piperazinedione results in increased degradation of and results in decreased expression of TOP2B protein] (PMID 17875725)
